MNXR112644: R09207

Reaction: CO2 (MNXM13) + 4-Chrysenecarboxylate (MNXM14731) = 4,5-Chrysenedicarboxylate (MNXM8136)
Mass and charge balanced.
EC numbers: 4.1.1.-

The same reaction in each source database:
- KEGG R09207: 4,5-Chrysenedicarboxylate <=> 4-Chrysenecarboxylate + CO2
- ModelSEED rxn16069 (R09207): H+ + 4,5-Chrysenedicarboxylate = CO2 + 4-Chrysenecarboxylate
